Pathway figure: TNFA and CHX treatment elevates chondrocyte death and inhibits chondrocyte migration in vitro by initiating fatal mitochondrial fission and interrupting the NA4A1-AMPK signaling pathway
Paper: NR4A1 promotes TNF-α-induced chondrocyte death and migration injury via activating the AMPK/Drp1/mitochondrial fission pathway. Zhibo Zheng, et al. Int J Mol Med. 2020 Jan;45(1):151-161. PMC6889925, F6
Possible Homo sapiens genes, matched automatically to the figure's text: TNF, NR4A1, PRKAG2, PRKAA1, PRKAA2, PRKAB1, PRKAB2, PRKAG1, PRKAG3

Caption: TNF-α and CHX treatment elevates chondrocyte death and inhibits chondrocyte migration in vitro by initiating fatal mitochondrial fission and interrupting the NA4A1-AMPK signaling pathway. TNF-α, tumor necrosis factor-α; NR4A1, nuclear receptor subfamily 4 group A member 1; AMPK, AMP-activated protein kinase; mPTP, mitochondrial permeability transition pore; CHX, cycloheximide.
